MNXR149418: UDP-N-acetyl-D-glucosamine:beta-D-glucuronosyl-(1->3)-beta-D-galactosyl-(1->3)-beta-D-galactosyl-(1->4)-beta-D-xylosyl-proteoglycan

Reaction: UDP (MNXM1102128) + H(+) (MNXM1) + alpha-N-Acetyl-D-glucosaminyl-(1->4)-beta-D-glucuronosyl-(1->3)-beta-D-galactosyl-(1->3)-beta-D-galactosyl-(1->4)-beta-D-xylosylproteoglycan (MNXM730638) = UDP-N-acetyl-alpha-D-glucosamine (MNXM1104529) + 3-beta-D-Glucuronosyl-3-beta-D-galactosyl-4-beta-D-galactosyl-O-beta-D-xylosylprotein (MNXM730349)
Mass and charge balanced.
Compounds:
- UDP (MNXM1102128; chebi:58223), C9H11N2O12P2, charge -3, SMILES O=C1C=CN([C@@H]2O[C@H](COP(=O)([O-])OP(=O)([O-])[O-])[C@@H](O)[C@H]2O)C(=O)N1
- H(+) (MNXM1; mnx:PROTON), H, charge 1, SMILES [H+]
- alpha-N-Acetyl-D-glucosaminyl-(1->4)-beta-D-glucuronosyl-(1->3)-beta-D-galactosyl-(1->3)-beta-D-galactosyl-(1->4)-beta-D-xylosylproteoglycan (MNXM730638; chebi:80007), C35H55N3O28*2, charge 0, SMILES [*]NC(=O)[C@H](CO[C@@H]1OC[C@@H](O[C@@H]2O[C@H](CO)[C@H](O)[C@H](O[C@@H]3O[C@H](CO)[C@H](O)[C@H](O[C@@H]4O[C@H](C(=O)O)[C@@H](O[C@H]5O[C@H](CO)[C@@H](O)[C@H](O)[C@H]5NC(C)=O)[C@H](O)[C@H]4O)[C@H]3O)[C@H]2O)[C@H](O)[C@H]1O)NC([*])=O
- UDP-N-acetyl-alpha-D-glucosamine (MNXM1104529; chebi:57705), C17H25N3O17P2, charge -2, SMILES CC(=O)N[C@H]1[C@@H](OP(=O)([O-])OP(=O)([O-])OC[C@H]2O[C@@H](N3C=CC(=O)NC3=O)[C@H](O)[C@@H]2O)O[C@H](CO)[C@@H](O)[C@@H]1O
- 3-beta-D-Glucuronosyl-3-beta-D-galactosyl-4-beta-D-galactosyl-O-beta-D-xylosylprotein (MNXM730349; keggC:C04903), C27H42N2O23*2, charge 0, SMILES [*]NC(=O)[C@H](CO[C@@H]1OC[C@@H](O[C@@H]2O[C@H](CO)[C@H](O)[C@H](O[C@@H]3O[C@H](CO)[C@H](O)[C@H](O[C@@H]4O[C@H](C(=O)O)[C@@H](O)[C@H](O)[C@H]4O)[C@H]3O)[C@H]2O)[C@H](O)[C@H]1O)NC([*])=O
EC numbers: 2.4.1.223 (glucuronosyl-galactosyl-proteoglycan 4-alpha-N-acetylglucosaminyltransferase)

The same reaction in each source database:
- KEGG R07397 (UDP-N-acetyl-D-glucosamine:beta-D-glucuronosyl-(1->3)-beta-D-galactosyl-(1->3)-beta-D-galactosyl-(1->4)-beta-D-xylosyl-proteoglycan; 4IV-alpha-N-acetyl-D-glucosaminyltransferase): UDP-N-acetyl-alpha-D-glucosamine + 3-beta-D-Glucuronosyl-3-beta-D-galactosyl-4-beta-D-galactosyl-O-beta-D-xylosylprotein <=> UDP + alpha-N-Acetyl-D-glucosaminyl-(1->4)-beta-D-glucuronosyl-(1->3)-beta-D-galactosyl-(1->3)-beta-D-galactosyl-(1->4)-beta-D-xylosylproteoglycan
- ModelSEED rxn07268 (UDP-N-acetyl-D-glucosamine:beta-D-glucuronosyl-(1->3)-beta-D-galactosyl-(1->3)-beta-D-galactosyl-(1->4)-beta-D-xylosyl-proteoglycan; 4IV-alpha-N-acetyl-D-glucosaminyltransferase; R07397; UDP-N-acetyl-D-glucosamine:beta-D-glucuronosyl-(1->3)-beta-D-; galactosyl-(1->3)-beta-D-galactosyl-(1->4)-beta-D-xylosyl-; proteoglycan): UDP-N-acetylglucosamine + beta-D-Glucuronyl-1,3-D-galactosylproteoglycan = UDP + alpha-N-Acetyl-D-glucosaminyl-(1->4)-beta-D-glucuronosyl-(1->3)- beta-D-galactosyl-(1->3)-beta-D-galactosyl-(1->4)-beta-D- xylosylproteoglycan
